Reaction: H2O + O2 + 4-Methoxybenzyladenine <-> H2O + Adenine + 4-Methoxybenzaldehyde (SABIO-RK)

Zea mays: cytokinin dehydrogenase (EC 1.5.99.12), CKX1 (Q9T0N8). Source: Catalytic reaction of cytokinin dehydrogenase: preference fro quinones as electron acceptors (PMID 14965342).
  - O2 + H2O + 4-Methoxybenzyladenine => Adenine + 4-Methoxybenzaldehyde + H2O; rate law Ternary Complex Mechanism; recombinant; pH 6.5, 37 °C; kcat 0.5 s^-1, concentration(4-Methoxybenzyladenine) 0.00015 M, concentration(unknown compound) 4.5e-09 to 7.3e-07 M